Isoheptadecanoyllipoteichoic acid (n=24), linked, unsubstituted (cpd15749) in ModelSEED biochemistry

formula C121H236O135P24, charge -24, mass 4592.0

Formed in:
- 24 CDPglycerol + Diglucosyl-1,2 diisoheptadecanoylglycerol <=> 24 CMP + 24 H+ + Isoheptadecanoyllipoteichoic acid (n=24), linked, unsubstituted (rxn10292, EC 2.7.8.12)
Consumed in:
- 0.004866 Palmitoyllipoteichoic acid (n=24), linked, unsubstituted + 0.001122 Myristoyllipoteichoic acid (n=24), linked, unsubstituted + 0.001761 Stearoyllipoteichoic acid (n=24), linked, unsubstituted + 0.003687 Isoheptadecanoyllipoteichoic acid (n=24), linked, unsubstituted + 0.008667 Anteisoheptadecanoyllipoteichoic acid (n=24), linked, unsubstituted + 0.0005365 Isotetradecanoyllipoteichoic acid (n=24), linked, unsubstituted + 0.009356 Isopentadecanoyllipoteichoic acid (n=24), linked, unsubstituted + 0.01585 Anteisopentadecanoyllipoteichoic acid (n=24), linked, unsubstituted + 0.002264 Isohexadecanoyllipoteichoic acid (n=24), linked, unsubstituted + 0.002269 Palmitoyllipoteichoic acid (n=24), linked, glucose substituted + 0.0005201 Myristoyllipoteichoic acid (n=24), linked, glucose substituted + 0.0008257 Stearoyllipoteichoic acid (n=24), linked, glucose substituted + 0.001724 Isoheptadecanoyllipoteichoic acid (n=24), linked, glucose substituted + 0.004053 Anteisoheptadecanoyllipoteichoic acid (n=24), linked, glucose substituted + 0.0002488 Isotetradecanoyllipoteichoic acid (n=24), linked, glucose substituted + 0.00435 Isopentadecanoyllipoteichoic acid (n=24), linked, glucose substituted + 0.00737 Anteisopentadecanoyllipoteichoic acid (n=24), linked, glucose substituted + 0.001056 Isohexadecanoyllipoteichoic acid (n=24), linked, glucose substituted + 0.002032 Palmitoyllipoteichoic acid (n=24), linked, N-acetyl-D-glucosamine + 0.0004655 Myristoyllipoteichoic acid (n=24), linked, N-acetyl-D-glucosamine + 0.0007401 Stearoyllipoteichoic acid (n=24), linked, N-acetyl-D-glucosamine + 0.001545 Isoheptadecanoyllipoteichoic acid (n=24), linked, N-acetyl-D-glucosamine + 0.003631 Anteisoheptadecanoyllipoteichoic acid (n=24), linked, N-acetyl-D-glucosamine + 0.0002227 Isotetradecanoyllipoteichoic acid (n=24), linked, N-acetyl-D-glucosamine + 0.003895 Isopentadecanoyllipoteichoic acid (n=24), linked, N-acetyl-D-glucosamine + 0.006599 Anteisopentadecanoyllipoteichoic acid (n=24), linked, N-acetyl-D-glucosamine + 0.0009457 Isohexadecanoyllipoteichoic acid (n=24), linked, N-acetyl-D-glucosamine + 0.006441 Palmitoyllipoteichoic acid (n=24), linked, D-alanine substituted + 0.00148 Myristoyllipoteichoic acid (n=24), linked, D-alanine substituted + 0.002339 Stearoyllipoteichoic acid (n=24), linked, D-alanine substituted + 0.004889 Isoheptadecanoyllipoteichoic acid (n=24), linked, D-alanine substituted + 0.01149 Anteisoheptadecanoyllipoteichoic acid (n=24), linked, D-alanine substituted + 0.0007078 Isotetradecanoyllipoteichoic acid (n=24), linked, D-alanine substituted + 0.01236 Isopentadecanoyllipoteichoic acid (n=24), linked, D-alanine substituted + 0.02094 Anteisopentadecanoyllipoteichoic acid (n=24), linked, D-alanine substituted + 0.002997 Isohexadecanoyllipoteichoic acid (n=24), linked, D-alanine substituted <=> Lipoteichoic acid content (rxn10200)
- 24 UDP-glucose + Isoheptadecanoyllipoteichoic acid (n=24), linked, unsubstituted <=> 24 UDP + 24 H+ + Isoheptadecanoyllipoteichoic acid (n=24), linked, glucose substituted (rxn10301, EC 2.4.1.52)
- 24 UDP-N-acetylglucosamine + Isoheptadecanoyllipoteichoic acid (n=24), linked, unsubstituted <=> 24 UDP + 24 H+ + Isoheptadecanoyllipoteichoic acid (n=24), linked, N-acetyl-D-glucosamine (rxn10310, EC 2.7.8.-)
- 24 ATP + 24 D-Alanine + Isoheptadecanoyllipoteichoic acid (n=24), linked, unsubstituted <=> 24 PPi + 24 AMP + 24 H+ + Isoheptadecanoyllipoteichoic acid (n=24), linked, D-alanine substituted (rxn10319)
- 5.44e-05 Isoheptadecanoyllipoteichoic acid (n=24), linked, unsubstituted + 5.55e-05 Isotetradecanoyllipoteichoic acid (n=24), linked, unsubstituted + 5.51e-05 Isopentadecanoyllipoteichoic acid (n=24), linked, unsubstituted + 5.48e-05 Isohexadecanoyllipoteichoic acid (n=24), linked, unsubstituted <=> Isobranched, unsubstituted lipoteichoic acid (rxn12472)